Deleted entry
EC 2.4.1.108
Class: Transferases > Glycosyltransferases > Hexosyltransferases

[Comment]
* Deleted entry: UDP-glucuronate-phenol glucuronosyltransferase. Now included with EC 2.4.1.17, glucuronosyltransferase

[History]
* EC 2.4.1.108 created 1983, deleted 1984
